Ortholog: WD repeat and SOCS box-containing protein 2
KEGG ortholog K10342
Symbol: WSB2

[Genes in model organisms]
- Homo sapiens (human): WSB2
- Mus musculus (house mouse): Wsb2
- Rattus norvegicus (rat): Wsb2
